# Salmonella SptP to RAC/CDC42-PAK-ERK signaling pathway
KEGG network element N01120, Homo sapiens
Type: Pathogen

Definition:
SptP -| (RAC1,CDC42)

Steps:
(1) SptP (sptP) inhibits (RAC1,CDC42).

Perturbants:
* K13740 (SptP)  sptP; secreted effector protein SptP

Genes:
* RAC1; Rac family small GTPase 1 (GeneID 5879)
* CDC42; cell division cycle 42 (GeneID 998)

Network maps:
* Salmonella (nt06181)

Pathways:
* Salmonella infection (hsa05132)

Diseases:
* Salmonellosis (H00113)

References:
* Lin SL et al. SptP, a Salmonella typhimurium type III-secreted protein, inhibits the mitogen-activated protein kinase pathway by inhibiting Raf activation. Cell Microbiol 5:267-75 (2003) doi:10.1046/j.1462-5822.2003.t01-1-00274.x
